FNTA
Organism: Homo sapiens
Identifier: P49354
Protein name: Protein farnesyltransferase/geranylgeranyltransferase type-1 subunit alpha

Regulation collected from pathway and interaction resources:
1. ACVR1 (Activin receptor type-1) acts on FNTA [HPRD, PhosphoPoint, SPIKE; PMID 8599089, 16189514]
2. TGFBR1 (TGF-beta receptor type-1) activates FNTA [Cui2007, HPRD, Lit-BM-17, NetPath, PhosphoPoint, SPIKE, Wang; PMID 8530343]
3. TP53 (Cellular tumor antigen p53) induces transcription of FNTA [SIGNOR; PMID 26469958]
4. hsa-miR-451a targets the mRNA of FNTA [miRTarBase; PMID 31897215]
5. Binding partners, no direction known: FNTB [HINT, HPRD, HuRI, IntAct, Lit-BM-17, SPIKE; PMID 11687658, 12036349, 12825937, 15170324, 15248757, 15451670, 16893176, 17208314, 19246009, 33961781, 9065406, 32296183, 26186194, 16189514]; PGGT1B [HINT, HuRI, IntAct; PMID 33961781, 32296183]; PTP4A2 [HINT, SPIKE; PMID 17353931, 33961781, 17145710]; PTP4A3 [HPRD, SPIKE; PMID 10747914, 17145710]; TGFB1 [HPRD, SPIKE; PMID 8599089, 16189514]

Intercellular roles and location: intracellular, receptor
NetPath pathways: Transforming growth factor beta (TGF-beta) receptor